Pathway figure: The possible mechanism of JAK2/STAT3 signalling in the apoptosis of CRC
Paper: Inhibition of JAK2/STAT3 signalling induces colorectal cancer cell apoptosis via mitochondrial pathway. Wan Du, et al. J Cell Mol Med. 2012 Aug;16(8):1878-1888. PMC3822699, Fig 7
Text mining of the figure suggests these Homo sapiens genes: STAT3, PARP4, PARP15, TNKS, PARP1, CASP5, PARP3, PARP10, TIPARP, PARP9, PARP12, CASP7, TNKS2, CASP8, PARP11, CASP6, PARP8, CASP3, CASP4, BCL2, BAX, PARP6, CASP1, CASP12, CASP10, CASP14, PARP2, CASP2, CASP9, PARP14, PARP16

Caption: Model of the possible mechanism of JAK2/STAT3 signalling in the apoptosis of CRC. Inhibition of JAK2/STAT3 induces CRC cell apoptosis, while changing the expression of Bcl-2 and Bax which are involved in regulating the mitochondrial membrane permeability. Therefore, a decrease of Δψm accompanied by the generation of ROS is detected after down-regulation of JAK2/STAT3 signalling. Moreover, because of the lowered Δψm, Cyt c is translocated from mitochondrial to cytoplasmic to activate the caspase cascade. Furthermore, as shown by the data in this study, activated caspase3 cleaves PARP finally resulting in chromosomal DNA fragmentation and CRC apoptosis.
